iECIAI1_1343: Tryptophan metabolism
Organism: Escherichia coli IAI1
1 reaction and 1 gene.
The model file names no subsystems; reactions are grouped by the subsystem or pathway that their identifiers have in BiGG, VMH, KEGG or MetaCyc, so a group may be only a fragment of its pathway.

- 2-Oxoglutarate + L-Tryptophan ⇌ L-Glutamate + Indolepyruvate C11H8NO3 in the cytosol. Tryptophan transaminase (EC 2.6.1.27), encoded by tyrB [ECIAI1_4285].